MRS1065
Type: synthetic organic

Targets:
A1 receptor [Adora1] (antagonist; pKi 4.5; rat; PMID 8691424)
A2A receptor [ADORA2A] (antagonist; pKi 4.9; human; PMID 8691424)